Regulon: SahR regulon
Organism: Desulfovibrio salexigens DSM 2638
Source: RegPrecise 3
Regulator type: Transcription factor
Regulation mode: repressor
Size: 5 genes in 3 operons
Method: comparative genomics reconstruction; positions are relative to the first gene's start codon
Biological process: Methionine metabolism
Effector: S-adenosylhomocysteine
Regulator family: ArsR
Regulator locus tag: Desal_3078
Regulog: SahR - Desulfovibrionales

Regulated operons:
- metK. Site: ATATGCAAATTTATTTATAT at -111 (score 4.8). Genes: metK (Desal_1278): S-adenosylmethionine synthetase (EC 2.5.1.6).
- metE-metF. Sites: ATATAACAATATTTTTATAT at -282 (score 4.8); ATATTTTTATATATTGAATT at -274 (score 4.2). Genes: metE (Desal_0813): 5-methyltetrahydropteroyltriglutamate--homocysteine methyltransferase (EC 2.1.1.14); metF (Desal_0814): 5,10-methylenetetrahydrofolate reductase (EC 1.5.1.20).
- sahR-ahcY. Site: ATATAAAGGTTTTGTTATGT at -39 (score 3.7). Genes: sahR (Desal_3078): Predicted regulator of methionine metabolism, ArsR family; ahcY (Desal_3077): Adenosylhomocysteinase (EC 3.3.1.1).
